iJN678: Lysine metabolism
Organism: Synechocystis sp. PCC 6803
11 reactions and 10 genes.

- L-Aspartate 4-semialdehyde + H+ + NADH <=> L-Homoserine + NAD+ in the cytosol. Homoserine dehydrogenase  NADH   irreversible (EC 1.1.1.3), encoded by thrA.
- L-Aspartate 4-semialdehyde + Pyruvate => 2,3-Dihydrodipicolinate + 2 H2O + H+ in the cytosol. Dihydrodipicolinate synthase, encoded by dapA.
- 2,3-Dihydrodipicolinate + H+ + NADPH => NADP+ + 2,3,4,5-Tetrahydrodipicolinate in the cytosol. Dihydrodipicolinate reductase (NADPH) (EC 1.3.1.26), encoded by dapB.
- H2O + Succinyl-CoA + 2,3,4,5-Tetrahydrodipicolinate => CoA + N-Succinyl-2-L-amino-6-oxoheptanedioate in the cytosol. Tetrahydrodipicolinate succinylase (EC 2.3.1.117), no gene assigned.
- 2-Oxoglutarate + N-Succinyl-LL-2,6-diaminoheptanedioate <=> L-Glutamate + N-Succinyl-2-L-amino-6-oxoheptanedioate in the cytosol. Succinyldiaminopimelate transaminase (EC 2.6.1.17), encoded by aspC or sll0938.
- Carbamoyl phosphate + Ornithine <=> L-Citrulline + H+ + Phosphate in the cytosol. Ornithine carbamoyltransferase (EC 2.1.3.3), encoded by argF.
- H2O + N-Succinyl-LL-2,6-diaminoheptanedioate => LL-2,6-Diaminoheptanedioate + Succinate in the cytosol. Succinyl-diaminopimelate desuccinylase (EC 3.5.1.18), no gene assigned.
- LL-2,6-Diaminoheptanedioate <=> Meso-2,6-Diaminoheptanedioate in the cytosol. Diaminopimelate epimerase (EC 5.1.1.7), encoded by dapF.
- Meso-2,6-Diaminoheptanedioate + H+ => CO2 + L-Lysine in the cytosol. Diaminopimelate decarboxylase (EC 4.1.1.20), encoded by lysA.
- H+ + L-Lysine => 1,5-Diaminopentane + CO2 in the cytosol. Lysine decarboxylase (EC 4.1.1.18), encoded by cad.
- ATP + L-Lysine + TRNA(Lys) => AMP + L-Lysine-tRNA (Lys) + Diphosphate in the cytosol. Lysyl-tRNA synthetase (EC 6.1.1.6), encoded by lysS.

Genes: lysA, dapF, thrA, dapB, dapA, cad, lysS, argF, aspC, sll0938